One subsystem of Ankrah2021 - Genome scale metabolic model of Drosophila gut microbe Acetobacter fabarum (BioModels MODEL2002040002), a genome-scale metabolic model of Acetobacter fabarum: 16 reactions and 17 genes.

reaction | equation | compartment | EC | gene rule | PMID
Alanyl-tRNA synthetase | L-Alanine + ATP + tRNA(Ala) → L-Alanyl-tRNA(Ala) + AMP + Diphosphate | cytoplasm | 6.1.1.7 | HK20_10380 | -
Aspartyl-tRNA synthetase | L-Aspartate + ATP + tRNA(Asp) → AMP + L-Aspartyl-tRNA(Asp) + Diphosphate | cytoplasm | 6.1.1.12 | HK20_00460 | -
Cysteinyl-tRNA synthetase | ATP + L-Cysteine + tRNA(Cys) → AMP + L-Cysteinyl-tRNA(Cys) + Diphosphate | cytoplasm | 6.1.1.16 | HK20_08045 | -
Methionyl-tRNA formyltransferase | 10-Formyltetrahydrofolate + L-Methionyl-tRNA (Met) → N-Formylmethionyl-tRNA + H+ + 5,6,7,8-Tetrahydrofolate | cytoplasm | 2.1.2.9 | HK20_09865 | -
Glycyl-tRNA synthetase | ATP + Glycine + tRNA(Gly) → AMP + Glycyl-tRNA(Gly) + Diphosphate | cytoplasm | 6.1.1.14 | HK20_03285 and HK20_03280 | -
Histidyl-tRNA synthetase | ATP + L-Histidine + tRNA(His) → AMP + L-Histidyl-tRNA(His) + Diphosphate | cytoplasm | 6.1.1.21 | HK20_01090 | -
Isoleucyl-tRNA synthetase | ATP + L-Isoleucine + tRNA(Ile) → AMP + L-Isoleucyl-tRNA(Ile) + Diphosphate | cytoplasm | 6.1.1.5 | HK20_10165 | -
Leucyl-tRNA synthetase | ATP + L-Leucine + tRNA(Leu) → AMP + L-Leucyl-tRNA(Leu) + Diphosphate | cytoplasm | 6.1.1.4 | HK20_08245 | -
Phenylalanyl-tRNA synthetase | ATP + L-Phenylalanine + tRNA(Phe) → AMP + L-Phenylalanyl-tRNA(Phe) + Diphosphate | cytoplasm | 6.1.1.20 | HK20_08920 and HK20_08915 | -
Prolyl-tRNA synthetase | ATP + L-Proline + tRNA(Pro) → AMP + Diphosphate + L-Prolyl-tRNA(Pro) | cytoplasm | 6.1.1.15 | HK20_11200 | -
Seryl-tRNA synthetase | ATP + L-Serine + tRNA(Ser) → AMP + Diphosphate + L-Seryl-tRNA(Ser) | cytoplasm | 6.1.1.11 | HK20_05170 | -
Seryl-tRNA synthetase (selenocystein) | ATP + L-Serine + tRNA(SeCys) → AMP + Diphosphate + L-Seryl-tRNA(Sec) | cytoplasm | 6.1.1.11 | HK20_05170 | -
Threonyl-tRNA synthetase | ATP + L-Threonine + tRNA(Thr) → AMP + Diphosphate + L-Threonyl-tRNA(Thr) | cytoplasm | 6.1.1.3 | HK20_12710 | -
Tryptophanyl-tRNA synthetase | ATP + tRNA(Trp) + L-Tryptophan → AMP + Diphosphate + L-Tryptophanyl-tRNA(Trp) | cytoplasm | 6.1.1.2 | HK20_06310 | -
Tyrosyl-tRNA synthetase | ATP + tRNA(Tyr) + L-Tyrosine → AMP + Diphosphate + L-Tyrosyl-tRNA(Tyr) | cytoplasm | 6.1.1.1 | HK20_07970 | -
Valyl-tRNA synthetase | ATP + tRNA(Val) + L-Valine → AMP + Diphosphate + L-Valyl-tRNA(Val) | cytoplasm | 6.1.1.9 | HK20_01680 | -

Genes: HK20_10380, HK20_00460, HK20_08045, HK20_09865, HK20_03285, HK20_03280, HK20_01090, HK20_10165, HK20_08245, HK20_08920, HK20_08915, HK20_11200, HK20_05170, HK20_12710, HK20_06310, HK20_07970, HK20_01680

Subsystem: tRNA Charging